Ajmaline
Xenopus laevis, Comparative Toxicogenomics Database, MeSH D000404

Ajmaline results in decreased activity of protein:
- KCNH2 (PMID 15599706)
